Pathway figure: FGF7-induced E11 facilitates cell-cell communication through connexin43
Paper: FGF7-induced E11 facilitates cell-cell communication through connexin43. Xiaoyu Liu, et al. Int J Biol Sci. 2021;17(14):3862-3874. PMC8495393, F8
Candidate Homo sapiens genes, from OCR of the figure and alias matching: GRB2, GAB1, FGF7, CDC42, PDPN, GJA1

Caption: The schematic diagram illustrates the biomechanism. In brief, red arrows represent FGF7 induced the MAPK pathway and PI3K/AKT pathway to promote E11 and Cx43, thus facilitating dendrites elongation and cell-cell communication observed during the study. Furthermore, E11 has a direct interaction with Cx43 in osteoblasts. The black arrows represent the potential involvement of the signaling pathways that were not shown in this study.
